# G protein heterotrimer
Organism: Saccharomyces cerevisiae S288C
Complex Portal accession: CPX-1646
Also called: GPA1-GBB-GBG complex; G protein; Guanine nucleotide-binding protein
Assembly: Heterotrimer

Inactive form of the G protein signal-transmitting component in the pheremone response pathway. Activation of the Ste2 receptor by mating pheromone leads to GTP binding and dissociation of the G protein alpha subunit (GPA1) from the G protein beta and gamma subunits (CPX-1645).

Gene Ontology: heterotrimeric G-protein complex (GO:0005834); pheromone-dependent signal transduction involved in conjugation with cellular fusion (GO:0000750); GTP binding (GO:0005525); GDP binding (GO:0019003)

Components:
- GPA1 (Guanine nucleotide-binding protein alpha-1 subunit, UniProt P08539), 1 copy
- STE4 (Guanine nucleotide-binding protein subunit beta, UniProt P18851), 1 copy
- STE18 (Guanine nucleotide-binding protein subunit gamma, UniProt P18852), 1 copy

Evidence: biological system reconstruction evidence based on inference from background scientific knowledge used in manual assertion (ECO:0005547)
References: PMID 17138892